Pathway figure: Scheme of the proposed lung IIR against S
Paper: The TLR4-MyD88 Signaling Axis Regulates Lung Monocyte Differentiation Pathways in Response to Streptococcus pneumoniae. Rodrigo Sánchez-Tarjuelo, et al. Front Immunol. 2020;11:2120. PMC7525032, F6
Text mining of the figure suggests these Homo sapiens genes: MYD88, TLR4, TLR2, CXCL1, IL1B

Caption: Scheme of the proposed lung IIR against S. pneumoniae in WT, MyD88–/– and TLR4–/– mice. (A) After infection of WT mice, TLR2 and TLR4 recognizes different PAMPs from S. pneumoniae activating the TRIF- and MyD88-dependent transduction pathways. After the initial bacterial encounter with AM cells, CXCL1 (1) is released that favors the early recruitment and activation of Nϕ cells, leading to substantial ROS production. (2) Differentiation of activated monocytes to moDCs and moMϕ helps to amplify the inflammatory response (3) through the secretion of a broad spectrum of cytokines and ROS production. (B) Infected MyD88–/– mice can still signal through the TLR4-TRIF-dependent pathway, leading to a weak IIR response while maintaining an inflammatory cytokine environment. (C) TLR4–/– infected mice experience impaired Nϕ recruitment and almost a complete blockade of monocyte differentiation, which leads to a very poor cytokine response and the development of a more intense bacterial burden.
